3-Dimethylallyl-4-hydroxyphenylpyruvate (cpd09207) in ModelSEED biochemistry

formula C14H15O4, charge -1, mass 247.0; SMILES CC(C)=CCc1cc(CC(=O)C(=O)[O-])ccc1O; InChIKey VRMYGSOHQOAIFX-UHFFFAOYSA-M

Synonyms: (4-hydroxy-3-prenylphenyl)pyruvate; 3-(3,3-dimethylallyl)-4-hydroxyphenylpyruvate(1-); 3-[4-Hydroxy-3-(2-methylprop-1-en-1-yl)phenyl]-2-oxopropanoate; 3-[4-hydroxy- 3-[4-hydroxy-3-(3-methylbut-2-en-1-yl)phenyl]-2-oxopropanoate; 3-[4-hydroxy-3-(3-methylbut-2-en-1-yl)phenyl]-2-oxopropanoate; 3DMA-4HPP; 4-hydroxy-3-prenylphenylpyruvate

KEGG C12456; MetaCyc CPD-15467; ChEBI 74408

Formed in:
- DMAPP + p-hydroxyphenylpyruvate => PPi + 3-Dimethylallyl-4-hydroxyphenylpyruvate (rxn04578, EC 2.5.1.111)
- 3-Dimethylallyl-4-hydroxybenzaldehyde => 3-Dimethylallyl-4-hydroxyphenylpyruvate (rxn04581)
Consumed in:
- O2 + 3-Dimethylallyl-4-hydroxyphenylpyruvate => CO2 + 3-Dimethylallyl-4-hydroxymandelic acid (rxn04579, EC 1.13.11.83)